A drug

[Efficacy]
* Pharmaceutic aid (tablet binder)

Name of this drug: Ethylcellulose (JP18/NF)
KEGG drug D04091
Also called: Ethocel (TN)

[Classification]
* Drugs listed in the Japanese Pharmacopoeia > Chemicals

[Cross-references]
* CAS: 9004-57-3
* PubChem: 47206045
* NIKKAJI: J392.814D
* » Japanese version   » Back
